MNXR132942: reaction in the MetaNetX namespace

Reaction: tert-butanol (MNXM22008) + R'C(R)S-S(R)CR' (MNXM736909) + H2O (WATER) = 2 R'C(R)SH (MNXM737762) + tert-butyl hydroperoxide (MNXM9135)
Mass and charge balanced.
Compounds:
- tert-butanol (MNXM22008; chebi:45895), C4H10O, charge 0, SMILES CC(C)(C)O
- R'C(R)S-S(R)CR' (MNXM736909; chebi:17412), C2H2S2*4, charge 0, SMILES [*]C([*])SSC([*])[*]
- H2O (WATER; mnx:WATER), H2O, charge 0, SMILES [H]O[H]
- R'C(R)SH (MNXM737762; chebi:16520), CH2S*2, charge 0, SMILES [*]C([*])S
- tert-butyl hydroperoxide (MNXM9135; chebi:64090), C4H10O2, charge 0, SMILES CC(C)(C)OO
EC numbers: 1.11.1.15 (Transferred entry: 1.11.1.24, 1.11.1.25, 1.11.1.26, 1.11.1.27, 1.11.1.28 and 1.11.1.29)

The same reaction in each source database:
- SABIO-RK 6778: 2 R'C(R)SH + t-Butylhydroperoxide = H2O + R'C(R)S-S(R)CR' + t-Butanol
